O-Phosphoseryl-tRNA(Cys) (cpd17286) in ModelSEED biochemistry

formula C18H28NO21P3R3, charge -3

KEGG C17022

Formed in:
- ATP + phosphoserine + tRNA(Cys) <=> PPi + AMP + O-Phosphoseryl-tRNA(Cys) (rxn14309, EC 6.1.1.27)
Consumed in:
- O-Phosphoseryl-tRNA(Cys) + S-donor <=> Phosphate + L-Cysteinyl-tRNA(Cys) (rxn14388, EC 2.5.1.73)
- H2S + O-Phosphoseryl-tRNA(Cys) <=> Phosphate + L-Cysteinyl-tRNA(Cys) (rxn39910)